Curated chemical-gene interactions, Comparative Toxicogenomics Database
Organism: organism not stated

The compound affects the activity of protein:
- ADA (PMID 11583161)

The compound results in decreased activity of protein:
- GRIA3 (PMID 11429388)

Compound: Methanol (MeSH D000432)
